MNXR106438: ATP:L-glutamate 1-phosphotransferase

Reaction: 2 H(+) + ATP + L-glutamate = L-alpha-glutamyl phosphate + ADP
Mass and charge balanced.
Compounds:
- H(+) (MNXM1; mnx:PROTON), H, charge 1, SMILES [H+]
- ATP (MNXM3; chebi:30616), C10H12N5O13P3, charge -4, SMILES NC1=NC=NC2=C1N=CN2[C@@H]1O[C@H](COP(=O)([O-])OP(=O)([O-])OP(=O)([O-])[O-])[C@@H](O)[C@H]1O
- L-glutamate (MNXM741173; chebi:29985), C5H8NO4, charge -1, SMILES [NH3+][C@@H](CCC(=O)[O-])C(=O)[O-]
- L-alpha-glutamyl phosphate (MNXM4027; chebi:28296), C5H10NO7P, charge 0, SMILES N[C@@H](CCC(=O)O)C(=O)OP(=O)(O)O
- ADP (MNXM40333; chebi:456216), C10H12N5O10P2, charge -3, SMILES NC1=NC=NC2=C1N=CN2[C@@H]1O[C@H](COP(=O)([O-])OP(=O)([O-])[O-])[C@@H](O)[C@H]1O
EC numbers: 2.7.2.13 (Deleted entry)

The same reaction in each source database:
- ModelSEED rxn00181 (ATP:L-glutamate 1-phosphotransferase; R00241; glutamate 1-kinase): ATP + L-Glutamate = ADP + L-Glutamyl 1-phosphate
